besonprodil
organism not stated, Comparative Toxicogenomics Database, MeSH C481484

Interactions in context:
- besonprodil binds to and results in decreased activity of GRIN2B protein (PMID 20303391)
